Regulon: SAH_riboswitch regulon
Species: Ralstonia metallidurans CH34
Database: RegPrecise 3
Biological process: Methionine metabolism
Effector: S-adenosylhomocysteine
Regulator family: RF01057
Regulog: SAH_riboswitch - Ralstonia
Regulator type: RNA regulatory element
Size: 3 genes in 1 operons
Method: comparative genomics reconstruction; positions are relative to the first gene's start codon

Regulated operons:
Operon ahcY-PF04020-metF
  Element: ACTCCGAGGAGCGTT... at -211 (score 64.3)
  ahcY (Rmet_0170): Adenosylhomocysteinase (EC 3.3.1.1)
  PF04020 (Rmet_0171): Predicted membrane protein
  metF (Rmet_0172): 5,10-methylenetetrahydrofolate reductase (EC 1.5.1.20)
